Possible Homo sapiens genes, matched automatically to the figure's text: SMAD2, SMAD3, SMAD4, TF, APPL1, TRAF6, AURKB, MMP2, MMP9
Possible Mus musculus genes, matched automatically to the figure's text: Smad2, Smad3, Smad4, Appl1, Traf6, Aurkb, Mmp2, Mmp9

Caption: Schematic illustration of the TβRI-ICD signaling pathway and its involvement in mitotic progression. The non-canonical pathway in which TβRI undergoes proteolytic cleavage by TACE/ADAM17 and presenilin 1 in the activated γ-secretase complex, generates an intracellular domain (TβRI-ICD). The endosomal protein APPL1/2 and intact microtubules are required for the nuclear translocation of TβRI-ICD. In the nucleus, TβRI-ICD forms a complex with the transcriptional co-activator p300 and promotes expression of pro-invasive genes, TGFBR1, MMP2/MMP9, as well as AURKB and BIRC5 (encoding survivin). During cell division, TβRI-ICD and APPL1 form a complex with AURKB. TRAF6 promotes K63-linked polyubiquitination of AURKB on K85 and K87 during mitosis, which together with TβRI-ICD are required for proper cell division.
Paper: The ubiquitin-ligase TRAF6 and TGFβ type I receptor form a complex with Aurora kinase B contributing to mitotic progression and cytokinesis in cancer cells. Jie Song, et al. eBioMedicine. 2022 Aug;82:104155. PMC9386726, F6
Pathway figure: Ubiquitin-ligase TRAF6 and TGFB type I receptor form a complex with Aurora kinase B contributing to mitotic progression and cytokinesis in cancer cells
